8-Nitrotryptanthrin inhibits colorectal cancer progression via TGFB/SMAD and PI3K/AKT/mTOR pathways
8-Nitrotryptanthrin inhibits colorectal cancer progression via TGF-β/SMAD and PI3K/AKT/mTOR pathways. Cheng-Yu Sun, et al. Front Pharmacol. 2025;16(NA). PMC12411445, F4

Signaling pathway diagram of 8-Nitrotryp inhibiting CRC through TGF-β/SMAD and PI3K/AKT/mTOR pathways

Automatic matches of the figure's words to Homo sapiens gene names (unchecked): SMAD2, SMAD3, SMAD7, SMAD4, PDK1, MTOR
